Candidate Homo sapiens genes, from OCR of the figure and alias matching: PYY, IL1B, CCK, AHR

Caption: Mechanism of communication between the GI tract and the brain. A myriad of mediators is involved in the complex communication between the GI tract and the brain. These include neural (vagus nerve), endocrine (hormones; PYY, GLP-1, CCK, and ghrelin), immune [cytokines (IL-1β and TNF-α), microglia, microbial antigenic component (LPS, peptidoglycan), and metabolic (TRP metabolites (kynurenines, 5-HT, and indole), SCFA, neurotransmitters (GABA, dopamine, NE, and histamine)] mediators. The mode of action of these mediators is by: activating the vagus nerve or crossing the BBB to communicate with the brain directly. SCFA regulates other mediators (EEC to produce hormones, microglia maturation, AHR activation; an essential receptor for TRP metabolites (produced both by the host and microbiota). GI, gastrointestinal; GLP-1, glucagon-like peptide-1; PYY, peptide YY; CCK, cholecystokinin; TNF-α, tumor necrosis factor-α; IL-β, interleukin-β; GABA, gamma-aminobutyric acid; NE, norepinephrine; SCFA, short-chain fatty acids; EEC, enteroendocrine cells; TRP, tryptophan; LPS, lipopolysaccharides; BBB, blood–brain barrier; AHR, aryl hydrocarbon receptor; EC, enterochromaffin cell; 5-HT, serotonin. Note: Kynurenines include kynurenine and downstream metabolites of the kynurenine pathway and not necessarily all the kynurenines can cross the blood–brain barrier.
Paper: Gut-Brain Axis in the Early Postnatal Years of Life: A Developmental Perspective. Ankita Jena, et al. Front Integr Neurosci. 2020;14:44. PMC7419604, F2
Pathway figure: Communication between the GI tract and the brain
